Curated chemical-gene interactions, Comparative Toxicogenomics Database
Organism: Bos taurus

Interactions in context:
- Carbachol inhibits the reaction [the compound binds to [CHRNA3 protein binds to CHRNB4 protein]] (PMID 12770692)
- cytisine inhibits the reaction [the compound binds to [CHRNA3 protein binds to CHRNB4 protein]] (PMID 12770692)
- decamethonium inhibits the reaction [the compound binds to [CHRNA3 protein binds to CHRNB4 protein]] (PMID 12770692)
- Dihydro-beta-Erythroidine inhibits the reaction [the compound binds to [CHRNA3 protein binds to CHRNB4 protein]] (PMID 12770692)
- Dimethylphenylpiperazinium Iodide inhibits the reaction [the compound binds to [CHRNA3 protein binds to CHRNB4 protein]] (PMID 12770692)
- the compound binds to [CHRNA3 protein binds to CHRNB4 protein] (PMID 12770692)
- Hexamethonium inhibits the reaction [the compound binds to [CHRNA3 protein binds to CHRNB4 protein]] (PMID 12770692)
- methyllycaconitine inhibits the reaction [the compound binds to [CHRNA3 protein binds to CHRNB4 protein]] (PMID 12770692)
- Nicotine inhibits the reaction [the compound binds to [CHRNA3 protein binds to CHRNB4 protein]] (PMID 12770692)
- Tubocurarine inhibits the reaction [the compound binds to [CHRNA3 protein binds to CHRNB4 protein]] (PMID 12770692)

Compound: epibatidine (MeSH C082748)
